MNXR183796: reaction in the MetaNetX namespace

Reaction: 11-deoxoglycyrrhetinate (MNXM1372156) + Flavin (MNXM729101) + H2O (WATER) = Reduced flavin (MNXM728242) + O2 (MNXM735438) + 30-oxo-beta-amyrin (MNXM819061)
Not balanced or not checked.

The same reaction in each source database:
- ModelSEED rxn41000: O2 + Reduced flavin + 30-oxo-beta-amyrin = H2O + 2 H+ + Flavin + 11-deoxoglycyrrhetinate
